A KEGG ortholog group

## Reactions catalysed
- Butanoyl-CoA + Acetate <=> Butanoic acid + Acetyl-CoA (R01179)
- Acetoacetyl-CoA + Acetate <=> Acetoacetate + Acetyl-CoA (R01359)
- Butanoyl-CoA + Acetoacetate <=> Butanoic acid + Acetoacetyl-CoA (R01365)
- 3-Hydroxy-5-oxohexanoate + Acetyl-CoA <=> 3-Hydroxy-5-oxohexanoyl-CoA + Acetate (R07832)

## Pathways
- Lysine degradation (map00310)
- Aminobenzoate degradation (map00627)
- Butanoate metabolism (map00650)
- Metabolic pathways (map01100)
- Microbial metabolism in diverse environments (map01120)
- Two-component system (map02020)

## Functional classification
- Enzymes > 2. Transferases > 2.8  Transferring sulfur-containing groups > 2.8.3  CoA-transferases > 2.8.3.8  acetate CoA-transferase
- Enzymes > 2. Transferases > 2.8  Transferring sulfur-containing groups > 2.8.3  CoA-transferases > 2.8.3.9  butyrate---acetoacetate CoA-transferase

The ortholog described above: acetate CoA/acetoacetate CoA-transferase alpha subunit
KEGG ortholog K01034
Symbol: atoD
EC: 2.8.3.8, 2.8.3.9

## Genes in model organisms
- Escherichia coli K-12 MG1655: atoD
- Bacillus subtilis subsp. subtilis 168: yodS

## Cross-references
- COG: COG1788
- GO: 0008775 0047371

## References
- Jenkins LS and Nunn WD. Genetic and molecular characterization of the genes involved in short-chain fatty acid degradation in Escherichia coli: the ato system. J Bacteriol 169:42-52 (1987) PMID:3025185
- Kreimeyer A et al. Identification of the last unknown genes in the fermentation pathway of lysine. J Biol Chem 282:7191-7 (2007) doi:10.1074/jbc.M609829200
